A compound

Properties:
  Formula: C17H14N2O7S3
  Exact mass: 453.9963
  Mol weight: 454.50

Classification:
  Lipids > PK  Polyketides > PK13 Aromatic polyketides > PK1309 Diphenyl ethers, biphenyls, dibenzyls and stilbenes

The compound described above: 4-Acetamido-4'-isothiocyanostilbene-2,2'-disulphonic acid
KEGG compound C13702
Also called: SITS

Cross-references:
  CAS: 27816-59-7
  PubChem: 586291
  ChEBI: 34383
  LIPIDMAPS: LMPK13090016
  J-GLOBAL: J444.183D
